Reactions of EC class 3.1.6 outside named pathways (BKMS-react)

- arylsulfatase (type I) (EC 3.1.6.1); cerebroside-sulfatase (EC 3.1.6.8): an aryl sulfate + H2O = a phenol + sulfate
   note: general reaction (see R03980); natural substrates, generic
   ids: KEGG R01243; MetaCyc ARYLSULFAT-RXN; BRENDA BR15966,BS93771
- N-acetylglucosamine-6-sulfatase (EC 3.1.6.14); glycosulfatase (EC 3.1.6.3): D-glucose 6-sulfate + H2O = D-glucose + sulfate
   note: natural substrates
   ids: KEGG R00534; MetaCyc GLYCOSULFATASE-RXN; BRENDA BR15972
- monomethyl-sulfatase (EC 3.1.6.16): Monomethyl sulfate + H2O = methanol + sulfate
   note: natural substrates
   ids: KEGG R01145; MetaCyc MONOMETHYL-SULFATASE-RXN; BRENDA BR2656
- linear primary-alkylsulfatase (EC 3.1.6.21): a primary alkyl sulfate ester + H2O = an alcohol + sulfate
   note: natural substrates, generic
   ids: MetaCyc RXN-20157; BRENDA BR53297
- linear primary-alkylsulfatase (EC 3.1.6.21); branched primary-alkylsulfatase (EC 3.1.6.22): 2-butyloctyl sulfate + H2O = 2-butyloctan-1-ol + sulfate
   note: natural substrates
   ids: MetaCyc RXN-20156; BRENDA BR53298
- arylsulfatase (type I) (EC 3.1.6.1); N-acetylgalactosamine-4-sulfatase (EC 3.1.6.12); steryl-sulfatase (EC 3.1.6.2); cerebroside-sulfatase (EC 3.1.6.8); fucoidan-2-sulfatase (EC 3.1.6.B2): nitrocatechol sulfate + H2O = nitrocatechol + sulfate
   note: natural substrates
   ids: MetaCyc RXN-20165; SABIO-RK 7825; BRENDA BS93753,BS93754
- D-lactate-2-sulfatase (EC 3.1.6.17): (R)-2-O-sulfolactate + H2O = (R)-lactate + sulfate
   note: natural substrates
   ids: KEGG R01448; BRENDA BR48172
- N-acetylglucosamine-6-sulfatase (EC 3.1.6.14); glycosulfatase (EC 3.1.6.3); N-acetylgalactosamine-6-sulfatase (EC 3.1.6.4): D-GlcNAc-6-sulfate + H2O = D-GlcNAc + sulfate
   note: natural substrates
   ids: SABIO-RK 10033; BRENDA BR15970
- linear primary-alkylsulfatase (EC 3.1.6.21): Alkyl sulfate + H2O <=> Alcohol + Sulfate
   note: natural substrates
   ids: 
- cerebroside-sulfatase (EC 3.1.6.8): Lactosylceramide sulfate + H2O <=> Lactosylceramide + Sulfate
   note: natural substrates, generic
   ids: 
- N-acetylgalactosamine-4-sulfatase (EC 3.1.6.12): [chondroitin-sulfate] containing 4-O-sulfo-N-acetylgalactosamine + H2O = [chondroitin] containing N-acetyl-galactosamine + sulfate + H+
   note: natural substrates, generic, polymer
   ids: MetaCyc 3.1.6.12-RXN
- iduronate-2-sulfatase (EC 3.1.6.13): [heparan-sulfate]-containing 2-O-sulfo-alpha-L-iduronate + H2O = [heparosan]-containing alpha-L-iduronate + sulfate + H+
   note: natural substrates, generic
   ids: MetaCyc 3.1.6.13-RXN
- N-acetylglucosamine-6-sulfatase (EC 3.1.6.14): [heparan sulfate]-alpha-N-acetyl-D-glucosamine 6-O-sulfate + H2O = [heparan sulfate]-N-acetyl-alpha-D-glucosamine + sulfate + H+
   note: natural substrates
   ids: MetaCyc 3.1.6.14-RXN
- N-sulfoglucosamine-3-sulfatase (EC 3.1.6.15): [heparin]-alpha-N-sulfo-D-glucosamine 3-O-sulfate + H2O = [heparin]-alpha-N-sulfo-D-glucosamine + sulfate + H+
   note: natural substrates, polymer
   ids: MetaCyc 3.1.6.15-RXN
- glucuronate-2-sulfatase (EC 3.1.6.18): 2-O-sulfo-beta-D-glucuronate in [chondroitin] + H2O = chondroitin-[core protein] + sulfate + H+
   note: natural substrates, polymer, protein
   ids: MetaCyc 3.1.6.18-RXN
- N-acetylgalactosamine-6-sulfatase (EC 3.1.6.4): [chondroitin-sulfate] containing 6-O-sulfo-N-acetylgalactosamine + H2O = chondroitin-[core protein] + sulfate + H+
   note: natural substrates, generic, polymer, protein
   ids: MetaCyc 3.1.6.4-RXN
- cellulose-polysulfatase (EC 3.1.6.7): cellulose polysulfate + H2O = 6-O-sulfate cellulose + sulfate + H+
   note: natural substrates, generic, polymer
   ids: MetaCyc 3.1.6.7-RXN
- D-lactate-2-sulfatase (EC 3.1.6.17): H2O + (S)-2-O-sulfonatolactate = H+ + sulfate + (S)-lactate
   note: natural substrates
   ids: MetaCyc D-LACTATE-2-SULFATASE-RXN
- N-acetylgalactosamine-6-sulfatase (EC 3.1.6.4): [keratan]-galactose 6'-sulfate + H2O = [keratan]-galactose + sulfate + H+
   note: natural substrates, polymer
   ids: MetaCyc RXN-11568
- iduronate-2-sulfatase (EC 3.1.6.13): [dermatan-sulfate] containing 2-O-sulfo-alpha-L-iduronate + H2O = dermatan-[core protein] + sulfate + H+
   note: natural substrates, generic, protein
   ids: MetaCyc RXN-11569
- N-acetylglucosamine-6-sulfatase (EC 3.1.6.14): [keratan sulfate]-alpha-N-acetyl-D-glucosamine 6-O-sulfate + H2O = [keratan sulfate]-alpha-N-acetyl-D-glucosamine + sulfate + H+
   note: This enzyme catalyzes the hydrolysis of the 6-sulfate groups of the |FRAME: CPD-12544| units of |FRAME: Heparan-Sulfate| and |FRAME: KERATAN-6-SULFATE|.  May be identical with |FRAME: DISULFOGLUCOSAMINE-6-SULFATASE-RXN "EC 3.1.6.11"|, disulfoglucosamine-6-sulfatase.; natural substrates, polymer
   ids: MetaCyc RXN-11570
- glucuronate-2-sulfatase (EC 3.1.6.18): [heparan-sulfate]-2-O-sulfo-beta-D-glucuronate + H2O = [heparan-sulfate]-beta-D-glucuronate + sulfate + H+
   note: natural substrates
   ids: MetaCyc RXN-11571
- linear primary-alkylsulfatase (EC 3.1.6.21): dodecyl sulfate + H2O = dodecan-1-ol + sulfate + H+
   note: natural substrates
   ids: MetaCyc RXN-15761
- N-acetylgalactosamine-4-sulfatase (EC 3.1.6.12): chondroitin 4-sulfate + H2O = chondroitin + sulfate
   note: natural substrates, polymer
   ids: BRENDA BS93803
- N-acetylgalactosamine-4-sulfatase (EC 3.1.6.12): chondroitin-4-sulfate + H2O = chondroitin + sulfate
   note: natural substrates, polymer
   ids: BRENDA BS415609
- steryl-sulfatase (EC 3.1.6.2): steroid sulfate + H2O = steroid + sulfate
   note: natural substrates, generic
   ids: BRENDA BS407390
- N-acetylgalactosamine-4-sulfatase (EC 3.1.6.12): D-GalNAc-4-sulfate + H2O = sulfate + D-GalNAc
   note: natural substrates
   ids: BRENDA BR15968
- fucoidan-2-sulfatase (EC 3.1.6.B2): alpha-L-Fucp(2OSO3-)-(1->3)-alpha-L-Fucp(2OSO3-)-(1->4)-alpha-L-Fucp(2OSO3-)-(1->3)-alpha-L-Fucp(2OSO3-) + H2O = alpha-L-Fucp-(1->3)-alpha-L-Fucp(2OSO3-)-(1->4)-alpha-L-Fucp(2OSO3-)-(1->3)-alpha-L-Fucp(2OSO3-) + sulfate
   note: natural substrates
   ids: BRENDA BS446104
- iduronate-2-sulfatase (EC 3.1.6.13): heparin + H2O = desulfated heparin + sulfate
   note: natural substrates, polymer
   ids: BRENDA BS93825
- steryl-sulfatase (EC 3.1.6.2): steroid sulfates + H2O = steroid + sulfate
   note: natural substrates, generic
   ids: BRENDA BS369747
- N-acetylglucosamine-6-sulfatase (EC 3.1.6.14); N-acetylgalactosamine-6-sulfatase (EC 3.1.6.4): D-GalNAc-6-sulfate + H2O = D-GalNAc + sulfate
   note: natural substrates
   ids: BRENDA BR15973
- chondro-6-sulfatase (EC 3.1.6.10): 4-deoxy-beta-D-gluc-4-enuronosyl-(1,4)-N-acetyl-D-galactosamine 6-sulfate + H2O = 4-deoxy-beta-D-gluc-4-enuronosyl-(1,4)-N-acetyl-D-galactosamine + sulfate + 2 H+
   note: natural substrates
   ids: BRENDA BS93795
- N-acetylgalactosamine-4-sulfatase (EC 3.1.6.12); iduronate-2-sulfatase (EC 3.1.6.13): dermatan sulfate + H2O = dermatan + sulfate
   note: natural substrates, generic
   ids: BRENDA BS93804
- S-sulfosulfanyl-L-cysteine sulfohydrolase (EC 3.1.6.20): [SoxYZ protein]-S-(2-sulfodisulfanyl)-L-cysteine + H2O = [SoxYZ protein]-S-disulfanyl-L-cysteine + sulfate
   note: natural substrates
   ids: BRENDA BS444433
- S-sulfosulfanyl-L-cysteine sulfohydrolase (EC 3.1.6.20): [SoxYZ protein]-S-sulfosulfanyl-L-cysteine + H2O = [SoxYZ protein]-S-sulfanyl-L-cysteine + sulfate
   note: natural substrates
   ids: BRENDA BS444434
- fucoidan-2-sulfatase (EC 3.1.6.B2): poly[(1->3/4)-alpha-L-fucoside-2-sulfate] + H2O = poly[(1->3/4)-alpha-L-fucoside] + sulfate
   note: natural substrates, generic
   ids: BRENDA BR52778
- arylsulfatase (type I) (EC 3.1.6.1): p-cresol sulfate + H2O = p-cresol + sulfate
   note: natural substrates
   ids: BRENDA BS446329
- N-sulfoglucosamine-3-sulfatase (EC 3.1.6.15): D-GlcNsulfo-3-sulfate + H2O = D-GlcNsulfo + sulfate
   note: natural substrates
   ids: BRENDA BR11754
- iduronate-2-sulfatase (EC 3.1.6.13): heparan sulfate + H2O = dermatan + sulfate
   note: natural substrates, generic
   ids: BRENDA BS93824
- iduronate-2-sulfatase (EC 3.1.6.13): L-iduronate-2-sulfate + H2O = L-iduronate + sulfate
   note: natural substrates
   ids: BRENDA BR15969
- glucuronate-2-sulfatase (EC 3.1.6.18): 2-O-sulfo-D-glucuronate + H2O = sulfate + D-glucuronate
   note: natural substrates
   ids: BRENDA BR48173
- cellulose-polysulfatase (EC 3.1.6.7): 2,3-O,O-disulfocellulose + 2n H2O = 2n sulfate + cellulose
   note: natural substrates, generic
   ids: BRENDA BR11755